Receptor: CNTN4
Organism: Homo sapiens
Protein name: Contactin-4

Ligands in cell-cell communication lists:
1. APLP1 (Amyloid beta precursor like protein 1): listed by ConnectomeDB2025; PMID 34958801
2. APLP2 (Amyloid beta precursor like protein 2): listed by ConnectomeDB2025; PMID 34958801
3. APP (Amyloid-beta precursor protein): listed by ConnectomeDB2025; inferred from the human pair; PMID 31318883, 34958801
4. PTPRG (Receptor-type tyrosine-protein phosphatase gamma): listed by ConnectomeDB2025; most lists have ligand and receptor the other way round; inferred from the human pair; PMID 20133774